Organism: Arabidopsis thaliana
Source: AraCyc 15.0

Reaction steps:
1. 5-phospho-α-D-ribose 1-diphosphate + uracil => diphosphate + UMP (EC 2.4.2.9)
   enzyme: uracil phosphoribosyltransferase, encoded by AT1G55810.4, AT3G27190.1, AT3G27440.1, AT4G26510.1; evidence: computational
   enzyme: uridine kinase/uracil phosphoribosyltransferase, encoded by AT5G40870.1; evidence: experimental, PMID 17143579
   enzyme: uracil phosphoribosyltransferase, encoded by AT3G53900.2; located in plastid; evidence: computational, experimental, PMID 19563437
2. ATP + UMP => ADP + UDP (EC 2.7.4.22, 2.7.4.14)
   enzyme: UMP kinase, encoded by AT3G10030.1, AT3G60961.1, AT3G60180.1, AT3G18680.2, AT4G25280.1; evidence: computational
   enzyme: UMP kinase, encoded by AT5G26667.1; inhibited by 5',5'''-diadenosine pentaphosphate (competitive); Km ATP 29.3 µM, UMP 152.9 µM; evidence: experimental, PMID 9576794, 9784243
3. UDP + ATP => UTP + ADP (EC 2.7.4.6)
   enzyme: nucleoside-diphosphate kinase, encoded by AT4G09320.1; evidence: computational
   enzyme: nucleoside-diphosphate kinase, encoded by AT5G63310.1; evidence: experimental, PMID 15465053, 15561724, 12506203, 15927941
4. ATP + UTP + L-glutamine + H2O => 2 H+ + ADP + phosphate + CTP + L-glutamate (EC 6.3.4.2)
   enzyme: CTP synthase, encoded by AT2G34890.1, AT4G20320.1, AT1G30820.1, AT3G12670.1, AT4G02120.2; evidence: computational

Genes (23): UKL3, UKL2, UKL5, UKL4, UK/UPRT1, UPP, AT3G10030, AT3G60961, AT3G60180, PYR6, AT3G18680, AT4G25280, NDPK1, NDPK2, AT2G34890, AT4G20320, AT1G30820, emb2742, AT4G02120, AT4G23900, AT1G17410, AT4G23895, NDPK3

This is the pathway superpathway of pyrimidine nucleobases salvage

Identifier: PWY-7208
Pathway class: Pyrimidine Nucleotide Salvage
Sub-pathways: pyrimidine nucleobases salvage I; UTP and CTP de novo biosynthesis
Linked pathways: uracil -> transport
Evidence: experimental
References: PMID 14658380

Summary:
General Background

The essential ribonucleoside triphosphates (UTP and CTP) can be synthesized either de novo (see superpathway of pyrimidine ribonucleotides de novo biosynthesis) or by utilizing free pyrimidine bases (uracil and cytosine) or their nucleosides (uridine and cytidine) by importing them from the environment. Both free bases and nucleosides can be imported into the cell by specialized transporters [PMID 8982282, 22616996, 22857534]. On the other hand, nucleotides (which are phosphorylated) can not be imported due to their negative charge, and thus can not be salvaged from the environment.

Salvage is very important for many types of organisms and cells. Studies with the plant Arabidopsis thaliana showed that uracil salvage is necessary for early development [PMID 19563437] and that uridine salvage plays a crucial role in photoassimilate allocation and partioning [PMID 21828290]. The inability to salvage uracil caused a light-dependent dramatic pale-green to albino phenotype, dwarfism and the inability to produce viable progeny in loss-of-function mutants [PMID 19563437]. In mammals it is generally accepted that only the liver and kidney maintain de novo pyrimidine and purine synthesis, and supply other tissues and organs, including the brain, with pyrimidine nucleosides (mainly uridine) and purine nucleosides and bases for nucleotide synthesis [PMID 11782482, 15772079, 16769123]. 

Any of the pyrimidine bases and pyrimidine nucleosides can in theory serve as a total source of pyrimidine for ribonucleoside triphosphates biosynthesis (and subsequently for deoxyribonucleoside triphosphates synthesis). It is well documented that yeast prefer to salvage nucleobases, while animals prefer the salvage of nucleosides.

About This Pathway

The key enzyme in the salvage of the pyrimidine nucleobase uracil is (uracil phosphoribosyltransferase (EC 2.4.2.9) (UPRT), which transfers a phosphoribosyl group from 5-phospho-α-D-ribose 1-diphosphate (PRPP) to uracil, generating UMP in a single step. The enzyme is found in archaea, bacteria, lower eukaryotes and plants [PMID 16660311, 216696, 2189783, 8856065, 11773618, 14658380]. This pathway was shown to be the major route for uracil salvage in potato tubers [PMID 12244448].

Mammals lack the enzyme, and thereby are unable to perform the one-step salvage of uracil [PMID 15685165] and are limited to recycling pyrimidine nucleosides via uridine kinases (see pyrimidine ribonucleosides salvage I).

Some archaea, bacteria and lower eukaryotes that possess the enzyme cytosine deaminase (EC 3.5.4.1) are also able to salvage exogenously supplied cytosine by converting it to uracil (see pyrimidine nucleobases salvage II).

Once the nucleobases are converted to UMP, it can be phosphorylated to form the RNA building blocks UTP and CTP by the enzymes that participate in the de novo biosynthetic pathway, as described in the pathway UTP and CTP de novo biosynthesis.
